Reaction: CO2 (MNXM13) + serotonin (MNXM357) = H(+) (MNXM1) + 5-hydroxytryptophan (MNXM730545)
Mass and charge balanced.
Compounds:
- CO2 (MNXM13; chebi:16526), CO2, charge 0, SMILES O=C=O
- serotonin (MNXM357; chebi:350546), C10H13N2O, charge 1, SMILES [NH3+]CCC1=CNC2=C1C=C(O)C=C2
- H(+) (MNXM1; mnx:PROTON), H, charge 1, SMILES [H+]
- 5-hydroxytryptophan (MNXM730545; chebi:28171), C11H12N2O3, charge 0, SMILES NC(CC1=CNC2=C1C=C(O)C=C2)C(=O)O

The same reaction in each source database:
- BiGG: CO2 CO2 + Serotonin = H+ + 5-Hydroxy-L-tryptophan

Names: 5-Hydroxy-L-tryptophan decarboxy-lyase; aromatic-L-amino-acid decarboxylase
EC numbers: 4.1.1.28 (aromatic-L-amino-acid decarboxylase)
Source identifiers: BiGG 5HLTDL
MetaNetX MNXR95078
